Pdcd1lg2 (MGI:MGI:1930125)
GO-CAM causal activity model. Organism: Mus musculus.

Annotated activities:
- Pdcd1lg2 acts causally upstream of or within positive regulation of T cell proliferation [direct assay: PMID 11283156]
- Pdcd1lg2 acts causally upstream of or within negative regulation of T cell proliferation [direct assay: PMID 17016562]
- Pdcd1lg2 has protein binding [physical interaction: PMID 11224527]